# PLA2G4F
Organism: Homo sapiens
Identifier: Q68DD2
Protein name: Cytosolic phospholipase A2 zeta

Regulation collected from pathway and interaction resources:
Signalling regulators without a cited paper, each activates PLA2G4F: MAPK1, MAPK3 [Wang]

Intercellular roles and location: intracellular, plasma membrane, receptor